# PflR regulon

Organism: Shewanella pealeana ATCC 700345
Source: RegPrecise 3
Regulator type: Transcription factor
Regulation mode: activator (repressor)
Size: 5 genes in 4 operons
Method: comparative genomics reconstruction; positions are relative to the first gene's start codon

Regulated operons:
- pflB-pflA. Site: CATCAATGTTACCGATA at -509 (score 4.7). Genes: pflB (Spea_1672): Pyruvate formate-lyase (EC 2.3.1.54); pflA (Spea_1671): Pyruvate formate-lyase activating enzyme (EC 1.97.1.4).
- focA. Site: TATCAAGAAGTTTGATA at -157 (score 5.2). Genes: focA (Spea_1674): Formate efflux transporter (TC 2.A.44 family).
- pflR. Site: CATCAATTTTATTGATA at -63 (score 5.8). Genes: pflR (Spea_1675): Predicted transcriptional regulator for formate metabolism, LysR family.
- pflX. Site: ATTCAATAATATTGATA at -275 (score 5.4). Genes: pflX (Spea_1673): hypothetical protein.

Biological process: Formate metabolism
Effector: Formate
Regulator family: LysR
Regulator locus tag: Spea_1675
Regulog: PflR - Shewanellaceae
